A biochemical reaction

[Equation]
Phosphatidylcholine + Retinol <=> 2-Acyl-sn-glycero-3-phosphocholine + Retinyl ester

[Compounds]
- Phosphatidylcholine (C00157, C10H18NO8PR2)
- Retinol (C00473, C20H30O)
- Retinyl ester (C02075, C21H29O2R)
- 2-Acyl-sn-glycero-3-phosphocholine (C04233, C9H20NO7PR)

[Substrate-product pairs]
- Phosphatidylcholine / 2-Acyl-sn-glycero-3-phosphocholine (RC00041)
- Retinol / Retinyl ester (RC00041)

[Pathways]
- Retinol metabolism (map00830)
- Metabolic pathways (map01100)

The reaction described above: phosphatidylcholine:retinol O-acyltransferase
KEGG reaction R08387

[Enzymes]
- phosphatidylcholine---retinol O-acyltransferase (EC 2.3.1.135)

[Orthologs]
- phosphatidylcholine-retinol O-acyltransferase (LRAT, K00678): human LRAT
